Reaction catalysed:
- a 2-deoxystreptamine antibiotic + acetyl-CoA = an N(3)-acetyl-2-deoxystreptamine antibiotic + CoA + H(+)
Rhea reactions: a 2-deoxystreptamine antibiotic + acetyl-CoA = an N(3)-acetyl-2-deoxystreptamine antibiotic + CoA + H(+) (RHEA:12665)

Swiss-Prot proteins (10 in 8 organisms):
- Acinetobacter baumannii: aacC2 (P29807)
- Enterobacter cloacae: aacC3 (P0A256)
- Micromonospora chalcea: aacC9 (P29810)
- Pseudomonas aeruginosa: aacC3 (P29808)
- Salmonella sp: aacC3 (P13246), aacC3 (P0A255), aacC4 (P08988)
- Serratia marcescens: aac3-Vb (Q01515)
- Streptomyces fradiae (Streptomyces roseoflavus): aacC8 (P29809)
- Streptomyces paromomycinus (Streptomyces rimosus subsp. paromomycinus): aacC7 (P30180)

This is EC 2.3.1.81, aminoglycoside N(3)-acetyltransferase.
Other names: 3-aminoglycoside acetyltransferase; aminoglycoside 3-N-acetyltransferase
Class: Transferases (EC 2.-.-.-) > Acyltransferases (EC 2.3.-.-) > Transferring groups other than amino-acyl groups (EC 2.3.1.-)
Comments:
- A wide range of antibiotics containing the 2-deoxystreptamine ring can act as acceptor, including gentamicin, kanamycin, tobramycin, neomycin and apramycin.
- Different from EC 2.3.1.60.
